Automatic matches of the figure's words to Homo sapiens gene names (unchecked): EP300, BUB1, TGFB1, MDM2, ATR, BUB3, GSK3B, ATM, MPEG1, PTTG2, PTTG1, SKP2, RB1, TP53, CDAN1, APC, CHEK2, MAD2L2, CDC20, PCNA, CDC25C, CDC25A, CCNE2, CCNA1, CCNB1, CCNB2, CCND2, CCNA2, CCNH, CDK2, CDK4, CCNB3, CDK6, PLK1, CDC6, MYT1, CDC14A, CDC14B, CDC7, UBE2F

Caption: Expression profiling of cell cycle related genes in non‐absorptive (crypt, shown in red) and absorptive (villus, shown in green) enterocytes superimposed onto the cell cycle pathway map.
Paper: Molecular characterisation of non‐absorptive and absorptive enterocytes in human small intestine. N Gassler, et al. Gut. 2006 Aug;55(8):1084-1089. PMC1856251, Figure 3
Pathway figure: Molecular characterisation of non‐absorptive and absorptive enterocytes in human small intestine
